L-leucine biosynthesis in Cereibacter sphaeroides (strain KD131 / KCTC 12085) (Rhodobacter sphaeroides)

Class: Amino-acid biosynthesis

Sub-pathway: L-leucine from 3-methyl-2-oxobutanoate
Step 2 of 4: 3-isopropylmalate dehydratase large subunit, gene leuC (RSKD131_2235), UniProt B9KMK4, EC 4.2.1.33
  (2R,3S)-3-isopropylmalate = (2S)-2-isopropylmalate [RHEA:32287]
  Cofactors: [4Fe-4S] cluster
  Function: Catalyzes the isomerization between 2-isopropylmalate and 3-isopropylmalate, via the formation of 2-isopropylmaleate.
  Evidence for the pathway: by sequence model
Step 2 of 4: 3-isopropylmalate dehydratase small subunit, gene leuD (RSKD131_2233), UniProt B9KMK2, EC 4.2.1.33
  (2R,3S)-3-isopropylmalate = (2S)-2-isopropylmalate [RHEA:32287]
  Function: Catalyzes the isomerization between 2-isopropylmalate and 3-isopropylmalate, via the formation of 2-isopropylmaleate.
  Evidence for the pathway: by sequence model
